Thiamine diphosphate biosynthesis in Geobacter metallireducens (strain ATCC 53774 / DSM 7210 / GS-15)

Class: Cofactor biosynthesis

Member: Phosphomethylpyrimidine synthase, gene thiC (Gmet_2910), UniProt Q39RJ6, EC 4.1.99.17
  5-amino-1-(5-phospho-beta-D-ribosyl)imidazole + S-adenosyl-L-methionine = 4-amino-2-methyl-5-(phosphooxymethyl)pyrimidine + CO + 5'-deoxyadenosine + formate + L-methionine + 3 H(+) [RHEA:24840]
  Cofactors: [4Fe-4S] cluster
  Evidence for the pathway: by sequence model
Member: Thiazole synthase, gene thiG (Gmet_2934), UniProt Q39RH2, EC 2.8.1.10
  [ThiS sulfur-carrier protein]-C-terminal-Gly-aminoethanethioate + 2-iminoacetate + 1-deoxy-D-xylulose 5-phosphate = [ThiS sulfur-carrier protein]-C-terminal Gly-Gly + 2-[(2R,5Z)-2-carboxy-4-methylthiazol-5(2H)-ylidene]ethyl phosphate + 2 H2O + H(+) [RHEA:26297]
  Location: Cytoplasm
  Evidence for the pathway: by sequence model
